Caption: Figure
Paper: PB1961: ZNO NANOPARTICLES INDUCE MULTIPLE MYELOMA CELL DEATH BASED ON REACTIVE OXYGEN SPECIES AND CASPASE SIGNALING PATHWAY. Z. Li, et al. Hemasphere. 2022 Jun;6(Suppl ):1834-1835. PMC9431754, F1
Pathway figure: PB1961: ZNO NANOPARTICLES INDUCE MULTIPLE MYELOMA CELL DEATH BASED ON REACTIVE OXYGEN SPECIES AND CASPASE SIGNALING PATHWAY
